Dichlorodiphenyl Dichloroethylene
Labeo, Comparative Toxicogenomics Database, MeSH D003633

Dichlorodiphenyl Dichloroethylene results in increased expression of protein:
- GPT (PMID 16334280)
